Distinctive G Protein-Dependent Signaling by Protease-Activated Receptor 2 (PAR2) in Smooth Muscle: Feedback Inhibition of RhoA by cAMP-Independent PKA
Distinctive G Protein-Dependent Signaling by Protease-Activated Receptor 2 (PAR2) in Smooth Muscle: Feedback Inhibition of RhoA by cAMP-Independent PKA. Wimolpak Sriwai, et al. PLoS One. 2013;8(6):e66743. PMC3688948, Figure 7

In gastric smooth muscle PAR2 receptors are coupled to Gq, G13 and Gi1/2, and stimulation of PI hydrolysis via Gaq and Gbgi1/2, and RhoA/Rho kinase via Ga13. Initial contraction is mediated via PLC-b/Ca2+/MLCK pathway whereas sustained contraction is mediated via RhoA/Rho kinase pathway. Although PAR2 receptors are coupled to inhibition of cAMP via Ga i1/2, activation of NF-kB pathway via Ga13/RhoA leads to degradation of IkB and activation of PKA that result in attenuation of Rho kinase activity in a feedback mechanism via phosphorylation of RhoA at Ser188 by PKA.

Automatic matches of the figure's words to Homo sapiens gene names (unchecked): ADCY7, PRKACB, ADCY6, ADCY8, ADCY9, ADCY1, ADCY5, ADCY3, RHOD, PRKAR2A, RHOA, ADCY4, PRKACA, ADCY10, PRKAR1B, ADCY2, PRKACG, PLCB4, CHUK, PRKAR2B, NFKB1, PLCB3, PLCB2, IKBKG, CA2, PRKAR1A, PLCB1, IKBKB
